EC 3.3.2.6: leukotriene-A4 hydrolase (BRENDA) (part 6 of 7)
Reaction: leukotriene A4 + H2O = leukotriene B4

Stsiapanava, A.; Tholander, F.; Kumar, R.B.; Qureshi, A.A.; Niegowski, D.; Hasan, M.; Thunnissen, M.; Haeggstroem, J.Z.; Rinaldo-Matthis, A. Product formation controlled by substrate dynamics in leukotriene A4 hydrolase (2014), Biochim. Biophys. Acta, 1844, 439-446.
Organisms: Xenopus laevis
Protein: lta4h.L (Q6IP81)
Natural substrates and products: leukotriene A4 + H2O -> leukotriene B4 + 5(S),12R-dihydroxy-6,10-trans-8,14-ciseicosatetraenoic acid (product: product ratio 9:1)
Substrates and products: L-alanine-4-nitroanilide + H2O -> L-alanine + 4-nitroaniline
Metals and ions: Zn2+ (zinc metalloenzyme)
KM: 0.00087 mM for L-alanine-4-nitroanilide (mutant enzyme F375Y, at pH 7.8 and 22°C); 0.0026 mM for L-alanine-4-nitroanilide (wild type enzyme, at pH 7.8 and 22°C); 0.004 mM for leukotriene A4 (mutant enzyme F375Y, at pH 7.8 and 22°C); 0.045 mM for leukotriene A4 (wild type enzyme, at pH 7.8 and 22°C)
kcat: 3.1 s-1 for leukotriene A4 (mutant enzyme F375Y, at pH 7.8 and 22°C); 3.44 s-1 for L-alanine-4-nitroanilide (mutant enzyme F375Y, at pH 7.8 and 22°C); 4.3 s-1 for L-alanine-4-nitroanilide (wild type enzyme, at pH 7.8 and 22°C); 20.1 s-1 for leukotriene A4 (wild type enzyme, at pH 7.8 and 22°C)
kcat/KM: 0.45 mM-1 s-1 for leukotriene A4 (wild type enzyme, at pH 7.8 and 22°C); 0.8 mM-1 s-1 for leukotriene A4 (mutant enzyme F375Y, at pH 7.8 and 22°C); 1.7 mM-1 s-1 for L-alanine-4-nitroanilide (wild type enzyme, at pH 7.8 and 22°C); 3.96 mM-1 s-1 for L-alanine-4-nitroanilide (mutant enzyme F375Y, at pH 7.8 and 22°C)
Variants: F375Y (the mutation abolishes the formation of 5(S),12R-dihydroxy-6,10-trans-8,14-ciseicosatetraenoic acid)
Crystal structure: sitting drop vapor diffusion method, using 100 mM Bis-Tris pH 6.5, 20%(w/v) PEG 3350
Cloning: expressed in Escherichia coli JM101 cells
Purification: Ni-Sepharose column chromatography, and MonoQ column chromatography
Names used: leukotriene A4 hydrolase (a bifunctional zinc metalloenzyme with both an epoxide hydrolase and an aminopeptidase activity); LTA4H

Mendes, M.T.; Silveira, P.F. The interrelationship between leukotriene B4 and leukotriene-A4-hydrolase in collagen/adjuvant-induced arthritis in rats (2014), BioMed Res. Int., 2014, 730421.
Organisms: Rattus norvegicus
Natural substrates and products: leukotriene A4 + H2O -> leukotriene B4
Function: physiological function (the correlations between leukotriene B4 and the enzyme have significance on resistance and development of arthritis)
Localisation: membrane; soluble
Source tissue: blood plasma; synovia
Names used: leukotriene-A4-hydrolase; LTA4 hydrolase; LTA4H

Tanis, V.M.; Bacani, G.M.; Blevitt, J.M.; Chrovian, C.C.; Crawford, S.; De Leon, A.; Fourie, A.M.; Gomez, L.; Grice, C.A.; Herman, K.; Kearney, A.M.; Landry-Bayle, A.M.; Lee-Dutra, A.; Nelson, J.; Riley, J.P.; Santillan, A.; Wiener, J.J.; Xue, X.; Young, A.L. Azabenzthiazole inhibitors of leukotriene A4 hydrolase (2012), Bioorg. Med. Chem. Lett., 22, 7504-7511.
Organisms: Homo sapiens
Natural substrates and products: leukotriene A4 + H2O -> leukotriene B4
Metals and ions: Zn2+ (contains zinc)
Inhibitors (-): 1-(1-[2-[4-([1,3]thiazolo[4,5-b]pyridin-2-yloxy)phenoxy]ethyl]piperidin-4-yl)pyrrolidin-2-one; 1-(1-[2-[4-([1,3]thiazolo[4,5-b]pyridin-2-yloxy)phenyl]ethyl]piperidin-4-yl)pyrrolidin-2-one; 1-(5-[2-[4-([1,3]thiazolo[4,5-b]pyridin-2-yloxy)phenoxy]ethyl]-2,5-diazabicyclo[2.2.1]hept-2-yl)ethanone; 1-(5-[2-[4-([1,3]thiazolo[4,5-b]pyridin-2-yloxy)phenyl]ethyl]-2,5-diazabicyclo[2.2.1]hept-2-yl)ethanone; 1-[1-[4-([1,3]thiazolo[4,5-b]pyridin-2-yloxy)benzyl]piperidin-4-yl]pyrrolidin-2-one; 1-[2-[4-([1,3]thiazolo[4,5-b]pyridin-2-yloxy)phenoxy]ethyl]piperidine-4-carboxamide; 1-[2-[4-([1,3]thiazolo[4,5-b]pyridin-2-yloxy)phenyl]ethyl]piperidine-4-carboxamide; 1-[4-(1,3-benzothiazol-2-yloxy)benzyl]piperidine-4-carboxamide; 1-[4-(1,3-benzothiazol-2-yloxy)benzyl]piperidine-4-carboxylic acid; 1-[4-([1,3]thiazolo[4,5-b]pyridin-2-yloxy)benzyl]piperidine-4-carboxamide; 1-[4-([1,3]thiazolo[5,4-b]pyridin-2-yloxy)benzyl]piperidine-4-carboxamide; 1-[5-[2-[4-([1,3]thiazolo[4,5-b]pyridin-2-yloxy)phenoxy]ethyl]hexahydropyrrolo[3,4-c]pyrrol-2(1H)-yl]ethanone; 1-[5-[2-[4-([1,3]thiazolo[4,5-b]pyridin-2-yloxy)phenyl]ethyl]hexahydropyrrolo[3,4-c]pyrrol-2(1H)-yl]ethanone; 1-[5-[4-([1,3]thiazolo[4,5-b]pyridin-2-yloxy)benzyl]-2,5-diazabicyclo[2.2.1]hept-2-yl]ethanone; 1-[5-[4-([1,3]thiazolo[4,5-b]pyridin-2-yloxy)benzyl]hexahydropyrrolo[3,4-c]pyrrol-2(1H)-yl]ethanone; 2-[4-(piperidin-1-ylmethyl)phenoxy][1,3]thiazolo[4,5-b]pyridine; 2-[4-(piperidin-1-ylmethyl)phenoxy][1,3]thiazolo[4,5-c]pyridine; 2-[4-(piperidin-1-ylmethyl)phenoxy][1,3]thiazolo[5,4-c]pyridine; 2-[4-[2-(piperidin-1-yl)ethoxy]phenoxy][1,3]thiazolo[4,5-b]pyridine; 2-[4-[2-(piperidin-1-yl)ethyl]phenoxy][1,3]thiazolo[4,5-b]pyridine; 6-chloro-2-[4-(piperidin-1-ylmethyl)phenoxy][1,3]thiazolo[4,5-b]pyridine; 6-fluoro-2-[4-(piperidin-1-ylmethyl)phenoxy][1,3]thiazolo[4,5-b]pyridine; 7-methyl-2-[4-(piperidin-1-ylmethyl)phenoxy][1,3]thiazolo[4,5-b]pyridine; N-(8-[2-[4-([1,3]thiazolo[4,5-b]pyridin-2-yloxy)phenoxy]ethyl]-8-azabicyclo[3.2.1]oct-3-yl)acetamide; N-(8-[2-[4-([1,3]thiazolo[4,5-b]pyridin-2-yloxy)phenyl]ethyl]-8-azabicyclo[3.2.1]oct-3-yl)acetamide; N-[1-[4-(1,3-benzothiazol-2-yloxy)benzyl]piperidin-4-yl]-2-hydroxyacetamide; N-[8-[4-([1,3]thiazolo[4,5-b]pyridin-2-yloxy)benzyl]-8-azabicyclo[3.2.1]oct-3-yl]acetamide
IC50: 0.0000003 mM for N-(8-[2-[4-([1,3]thiazolo[4,5-b]pyridin-2-yloxy)phenyl]ethyl]-8-azabicyclo[3.2.1]oct-3-yl)acetamide (pH and temperature not specified in the publication); 0.000003 mM for 2-[4-(piperidin-1-ylmethyl)phenoxy][1,3]thiazolo[4,5-b]pyridine (pH and temperature not specified in the publication); 0.000003 mM for 2-[4-[2-(piperidin-1-yl)ethyl]phenoxy][1,3]thiazolo[4,5-b]pyridine (pH and temperature not specified in the publication); 0.000004 mM for N-(8-[2-[4-([1,3]thiazolo[4,5-b]pyridin-2-yloxy)phenoxy]ethyl]-8-azabicyclo[3.2.1]oct-3-yl)acetamide (pH and temperature not specified in the publication); 0.000006 mM for 1-[4-([1,3]thiazolo[4,5-b]pyridin-2-yloxy)benzyl]piperidine-4-carboxamide (pH and temperature not specified in the publication); 0.000006 mM for 1-(1-[2-[4-([1,3]thiazolo[4,5-b]pyridin-2-yloxy)phenoxy]ethyl]piperidin-4-yl)pyrrolidin-2-one (pH and temperature not specified in the publication); 0.000006 mM for 1-[5-[2-[4-([1,3]thiazolo[4,5-b]pyridin-2-yloxy)phenyl]ethyl]hexahydropyrrolo[3,4-c]pyrrol-2(1H)-yl]ethanone (pH and temperature not specified in the publication); 0.000007 mM for 1-[5-[2-[4-([1,3]thiazolo[4,5-b]pyridin-2-yloxy)phenoxy]ethyl]hexahydropyrrolo[3,4-c]pyrrol-2(1H)-yl]ethanone (pH and temperature not specified in the publication); 0.000007 mM for 1-(5-[2-[4-([1,3]thiazolo[4,5-b]pyridin-2-yloxy)phenoxy]ethyl]-2,5-diazabicyclo[2.2.1]hept-2-yl)ethanone (pH and temperature not specified in the publication); 0.000008 mM for 2-[4-[2-(piperidin-1-yl)ethoxy]phenoxy][1,3]thiazolo[4,5-b]pyridine (pH and temperature not specified in the publication); 0.000011 mM for 1-[4-(1,3-benzothiazol-2-yloxy)benzyl]piperidine-4-carboxylic acid (pH and temperature not specified in the publication); 0.000011 mM for 1-[2-[4-([1,3]thiazolo[4,5-b]pyridin-2-yloxy)phenyl]ethyl]piperidine-4-carboxamide (pH and temperature not specified in the publication); 0.000013 mM for N-[1-[4-(1,3-benzothiazol-2-yloxy)benzyl]piperidin-4-yl]-2-hydroxyacetamide (pH and temperature not specified in the publication); 0.000014 mM for 1-(1-[2-[4-([1,3]thiazolo[4,5-b]pyridin-2-yloxy)phenyl]ethyl]piperidin-4-yl)pyrrolidin-2-one (pH and temperature not specified in the publication); 0.000014 mM for 1-(5-[2-[4-([1,3]thiazolo[4,5-b]pyridin-2-yloxy)phenyl]ethyl]-2,5-diazabicyclo[2.2.1]hept-2-yl)ethanone (pH and temperature not specified in the publication); 0.000016 mM for 1-[2-[4-([1,3]thiazolo[4,5-b]pyridin-2-yloxy)phenoxy]ethyl]piperidine-4-carboxamide (pH and temperature not specified in the publication); 0.000017 mM for 1-[4-(1,3-benzothiazol-2-yloxy)benzyl]piperidine-4-carboxamide (pH and temperature not specified in the publication); 0.000029 mM for 6-fluoro-2-[4-(piperidin-1-ylmethyl)phenoxy][1,3]thiazolo[4,5-b]pyridine (pH and temperature not specified in the publication); 0.00003 mM for 1-[5-[4-([1,3]thiazolo[4,5-b]pyridin-2-yloxy)benzyl]hexahydropyrrolo[3,4-c]pyrrol-2(1H)-yl]ethanone (pH and temperature not specified in the publication); 0.000033 mM for 7-methyl-2-[4-(piperidin-1-ylmethyl)phenoxy][1,3]thiazolo[4,5-b]pyridine (pH and temperature not specified in the publication); 0.00004 mM for 6-chloro-2-[4-(piperidin-1-ylmethyl)phenoxy][1,3]thiazolo[4,5-b]pyridine (pH and temperature not specified in the publication); 0.000049 mM for 1-[1-[4-([1,3]thiazolo[4,5-b]pyridin-2-yloxy)benzyl]piperidin-4-yl]pyrrolidin-2-one (pH and temperature not specified in the publication); 0.000053 mM for 1-[5-[4-([1,3]thiazolo[4,5-b]pyridin-2-yloxy)benzyl]-2,5-diazabicyclo[2.2.1]hept-2-yl]ethanone (pH and temperature not specified in the publication); 0.000083 mM for N-[8-[4-([1,3]thiazolo[4,5-b]pyridin-2-yloxy)benzyl]-8-azabicyclo[3.2.1]oct-3-yl]acetamide (pH and temperature not specified in the publication); 0.000614 mM for 2-[4-(piperidin-1-ylmethyl)phenoxy][1,3]thiazolo[5,4-c]pyridine (pH and temperature not specified in the publication); 0.000733 mM for 1-[4-([1,3]thiazolo[5,4-b]pyridin-2-yloxy)benzyl]piperidine-4-carboxamide (pH and temperature not specified in the publication)
IC50: 0.0018 mM for 2-[4-(piperidin-1-ylmethyl)phenoxy][1,3]thiazolo[4,5-c]pyridine (pH and temperature not specified in the publication)
Localisation: cytosol
Names used: leukotriene A4 hydrolase; LTA4H

Eccles, W.; Blevitt, J.M.; Booker, J.N.; Chrovian, C.C.; Crawford, S.; de Leon, A.R.; Deng, X.; Fourie, A.M.; Grice, C.A.; Herman, K.; Karlsson, L.; Kearney, A.M.; Lee-Dutra, A.; Liang, J.; Luna, R.; Pippel, D.; Rao, N.; Riley, J.P.; Santillan, A.; Savall, B.; Tanis, V.M.; Xue, X.; Young, A.L. Identification of benzofuran central cores for the inhibition of leukotriene A4 hydrolase (2013), Bioorg. Med. Chem. Lett., 23, 811-815.
Organisms: Homo sapiens, Mus musculus
Natural substrates and products: leukotriene A4 + H2O -> leukotriene B4 [Mus musculus, Homo sapiens]
Metals and ions: Zn2+ (contains zinc) [Mus musculus, Homo sapiens]
Inhibitors (-): 1-(1-[2-[4-(1,3-benzothiazol-2-yloxy)phenoxy]ethyl]piperidin-4-yl)pyrrolidin-2-one [Homo sapiens, Mus musculus]; 1-(1-[[6-(1,3-benzothiazol-2-yloxy)-1-benzofuran-3-yl]methyl]piperidin-4-yl)pyrrolidin-2-one [Homo sapiens, Mus musculus]; 1-(1-[[6-([1,3]thiazolo[4,5-b]pyridin-2-yloxy)-1-benzofuran-3-yl]methyl]piperidin-4-yl)pyrrolidin-2-one [Homo sapiens, Mus musculus]; 1-(5-[[5-([1,3]thiazolo[4,5-b]pyridin-2-yloxy)-1-benzofuran-3-yl]methyl]-2,5-diazabicyclo[2.2.1]hept-2-yl)ethanone [Homo sapiens, Mus musculus]; 1-(5-[[5-([1,3]thiazolo[4,5-c]pyridin-2-yloxy)-1-benzofuran-3-yl]methyl]-2,5-diazabicyclo[2.2.1]hept-2-yl)ethanone [Homo sapiens, Mus musculus]; 1-(5-[[5-([1,3]thiazolo[5,4-b]pyridin-2-yloxy)-1-benzofuran-3-yl]methyl]-2,5-diazabicyclo[2.2.1]hept-2-yl)ethanone [Homo sapiens, Mus musculus]; 1-(5-[[6-(1,3-benzothiazol-2-yloxy)-1-benzofuran-3-yl]methyl]-2,5-diazabicyclo[2.2.1]hept-2-yl)ethanone [Homo sapiens, Mus musculus]; 1-(5-[[6-([1,3]thiazolo[4,5-b]pyridin-2-yloxy)-1-benzofuran-3-yl]methyl]-2,5-diazabicyclo[2.2.1]hept-2-yl)ethanone [Homo sapiens, Mus musculus]; 1-(5-[[6-([1,3]thiazolo[4,5-c]pyridin-2-yloxy)-1-benzofuran-3-yl]methyl]-2,5-diazabicyclo[2.2.1]hept-2-yl)ethanone [Homo sapiens, Mus musculus]; 1-(5-[[6-([1,3]thiazolo[5,4-b]pyridin-2-yloxy)-1-benzofuran-3-yl]methyl]-2,5-diazabicyclo[2.2.1]hept-2-yl)ethanone [Homo sapiens, Mus musculus]; 1-[[6-(1,3-benzothiazol-2-yloxy)-1-benzofuran-3-yl]methyl]piperidine-4-carboxylic acid [Homo sapiens, Mus musculus]; 1-[[6-([1,3]thiazolo[4,5-b]pyridin-2-yloxy)-1-benzofuran-3-yl]methyl]piperidine-4-carboxylic acid [Homo sapiens, Mus musculus]; 2-[[2-(piperidin-1-ylmethyl)-1-benzofuran-5-yl]oxy]-1,3-benzothiazole [Homo sapiens, Mus musculus]; 2-[[2-(piperidin-1-ylmethyl)-1-benzofuran-5-yl]oxy][1,3]thiazolo[4,5-b]pyridine [Homo sapiens, Mus musculus]; 2-[[2-(piperidin-1-ylmethyl)-1-benzofuran-6-yl]oxy]-1,3-benzothiazole [Homo sapiens, Mus musculus]; 2-[[2-(piperidin-1-ylmethyl)-1-benzofuran-6-yl]oxy][1,3]thiazolo[4,5-b]pyridine [Homo sapiens, Mus musculus]; 2-[[3-(morpholin-4-ylmethyl)-1-benzofuran-6-yl]oxy]-1,3-benzothiazole [Homo sapiens, Mus musculus]; 2-[[3-(morpholin-4-ylmethyl)-1-benzofuran-6-yl]oxy][1,3]thiazolo[4,5-b]pyridine [Homo sapiens, Mus musculus]; 2-[[3-(piperidin-1-ylmethyl)-1-benzofuran-6-yl]oxy]-1,3-benzothiazole [Homo sapiens, Mus musculus]; 2-[[3-(piperidin-1-ylmethyl)-1-benzofuran-6-yl]oxy][1,3]thiazolo[4,5-b]pyridine [Homo sapiens, Mus musculus]; N-(1-[[6-(1,3-benzothiazol-2-yloxy)-1-benzofuran-3-yl]methyl]piperidin-4-yl)acetamide [Homo sapiens, Mus musculus]; N-(1-[[6-([1,3]thiazolo[4,5-b]pyridin-2-yloxy)-1-benzofuran-3-yl]methyl]piperidin-4-yl)acetamide [Homo sapiens, Mus musculus]; N-[(3-endo)-8-[[6-(1,3-benzothiazol-2-yloxy)-1-benzofuran-3-yl]methyl]-8-azabicyclo[3.2.1]oct-3-yl]acetamide [Homo sapiens, Mus musculus]; N-[(3-endo)-8-[[6-([1,3]thiazolo[4,5-b]pyridin-2-yloxy)-1-benzofuran-3-yl]methyl]-8-azabicyclo[3.2.1]oct-3-yl]acetamide [Homo sapiens, Mus musculus]
IC50: 0.0000016 mM for N-[(3-endo)-8-[[6-([1,3]thiazolo[4,5-b]pyridin-2-yloxy)-1-benzofuran-3-yl]methyl]-8-azabicyclo[3.2.1]oct-3-yl]acetamide (pH and temperature not specified in the publication) [Homo sapiens]; 0.000003 mM for 1-(1-[[6-([1,3]thiazolo[4,5-b]pyridin-2-yloxy)-1-benzofuran-3-yl]methyl]piperidin-4-yl)pyrrolidin-2-one (pH and temperature not specified in the publication) [Homo sapiens]; 0.0000037 mM for N-(1-[[6-([1,3]thiazolo[4,5-b]pyridin-2-yloxy)-1-benzofuran-3-yl]methyl]piperidin-4-yl)acetamide (pH and temperature not specified in the publication) [Homo sapiens]; 0.0000046 mM for 2-[[3-(piperidin-1-ylmethyl)-1-benzofuran-6-yl]oxy][1,3]thiazolo[4,5-b]pyridine (pH and temperature not specified in the publication) [Homo sapiens]; 0.000007 mM for 1-(5-[[5-([1,3]thiazolo[4,5-b]pyridin-2-yloxy)-1-benzofuran-3-yl]methyl]-2,5-diazabicyclo[2.2.1]hept-2-yl)ethanone (pH and temperature not specified in the publication) [Homo sapiens]; 0.0000073 mM for N-[(3-endo)-8-[[6-(1,3-benzothiazol-2-yloxy)-1-benzofuran-3-yl]methyl]-8-azabicyclo[3.2.1]oct-3-yl]acetamide (pH and temperature not specified in the publication) [Homo sapiens]; 0.0000073 mM for 1-(5-[[6-([1,3]thiazolo[4,5-b]pyridin-2-yloxy)-1-benzofuran-3-yl]methyl]-2,5-diazabicyclo[2.2.1]hept-2-yl)ethanone (pH and temperature not specified in the publication) [Homo sapiens]; 0.0000083 mM for 1-[[6-([1,3]thiazolo[4,5-b]pyridin-2-yloxy)-1-benzofuran-3-yl]methyl]piperidine-4-carboxylic acid (pH and temperature not specified in the publication) [Homo sapiens]; 0.000014 mM for 1-[[6-(1,3-benzothiazol-2-yloxy)-1-benzofuran-3-yl]methyl]piperidine-4-carboxylic acid (pH and temperature not specified in the publication) [Homo sapiens]; 0.000025 mM for 2-[[3-(morpholin-4-ylmethyl)-1-benzofuran-6-yl]oxy][1,3]thiazolo[4,5-b]pyridine (pH and temperature not specified in the publication) [Homo sapiens]; 0.000026 mM for N-(1-[[6-(1,3-benzothiazol-2-yloxy)-1-benzofuran-3-yl]methyl]piperidin-4-yl)acetamide (pH and temperature not specified in the publication) [Homo sapiens]; 0.000034 mM for 1-(5-[[6-(1,3-benzothiazol-2-yloxy)-1-benzofuran-3-yl]methyl]-2,5-diazabicyclo[2.2.1]hept-2-yl)ethanone (pH and temperature not specified in the publication) [Homo sapiens]; 0.000051 mM for 2-[[2-(piperidin-1-ylmethyl)-1-benzofuran-6-yl]oxy][1,3]thiazolo[4,5-b]pyridine (pH and temperature not specified in the publication) [Homo sapiens]; 0.000058 mM for 1-(1-[[6-(1,3-benzothiazol-2-yloxy)-1-benzofuran-3-yl]methyl]piperidin-4-yl)pyrrolidin-2-one (pH and temperature not specified in the publication) [Homo sapiens]; 0.000062 mM for 1-(5-[[6-([1,3]thiazolo[4,5-b]pyridin-2-yloxy)-1-benzofuran-3-yl]methyl]-2,5-diazabicyclo[2.2.1]hept-2-yl)ethanone (pH and temperature not specified in the publication) [Homo sapiens]; 0.000066 mM for 2-[[2-(piperidin-1-ylmethyl)-1-benzofuran-5-yl]oxy][1,3]thiazolo[4,5-b]pyridine (pH and temperature not specified in the publication) [Homo sapiens]; 0.000067 mM for 2-[[3-(piperidin-1-ylmethyl)-1-benzofuran-6-yl]oxy]-1,3-benzothiazole (pH and temperature not specified in the publication) [Homo sapiens]; 0.00014 mM for 2-[[3-(morpholin-4-ylmethyl)-1-benzofuran-6-yl]oxy]-1,3-benzothiazole (pH and temperature not specified in the publication) [Homo sapiens]; 0.0003 mM for 1-(5-[[6-([1,3]thiazolo[5,4-b]pyridin-2-yloxy)-1-benzofuran-3-yl]methyl]-2,5-diazabicyclo[2.2.1]hept-2-yl)ethanone (pH and temperature not specified in the publication) [Homo sapiens]; 0.00033 mM for 2-[[2-(piperidin-1-ylmethyl)-1-benzofuran-5-yl]oxy]-1,3-benzothiazole (pH and temperature not specified in the publication) [Homo sapiens]; 0.00034 mM for 1-(5-[[5-([1,3]thiazolo[4,5-c]pyridin-2-yloxy)-1-benzofuran-3-yl]methyl]-2,5-diazabicyclo[2.2.1]hept-2-yl)ethanone (pH and temperature not specified in the publication) [Homo sapiens]; 0.00034 mM for 1-(5-[[5-([1,3]thiazolo[5,4-b]pyridin-2-yloxy)-1-benzofuran-3-yl]methyl]-2,5-diazabicyclo[2.2.1]hept-2-yl)ethanone (pH and temperature not specified in the publication) [Homo sapiens]
IC50: 0.00034 mM for 1-(5-[[6-([1,3]thiazolo[4,5-c]pyridin-2-yloxy)-1-benzofuran-3-yl]methyl]-2,5-diazabicyclo[2.2.1]hept-2-yl)ethanone (pH and temperature not specified in the publication) [Homo sapiens]; 0.00043 mM for 2-[[2-(piperidin-1-ylmethyl)-1-benzofuran-6-yl]oxy]-1,3-benzothiazole (pH and temperature not specified in the publication) [Homo sapiens]; 0.00213 mM for 1-(5-[[6-([1,3]thiazolo[5,4-b]pyridin-2-yloxy)-1-benzofuran-3-yl]methyl]-2,5-diazabicyclo[2.2.1]hept-2-yl)ethanone (pH and temperature not specified in the publication) [Homo sapiens]; 0.00237 mM for 1-(5-[[6-([1,3]thiazolo[4,5-c]pyridin-2-yloxy)-1-benzofuran-3-yl]methyl]-2,5-diazabicyclo[2.2.1]hept-2-yl)ethanone (pH and temperature not specified in the publication) [Homo sapiens]
Localisation: cytosol [Mus musculus, Homo sapiens]
Source tissue: blood [Mus musculus, Homo sapiens]
Names used: leukotriene A4 hydrolase [Mus musculus, Homo sapiens]; LTA4H [Mus musculus, Homo sapiens]

Paz, P.B.; Vega-Hissi, E.G.; Estrada, M.R.; Garro Martinez, J.C. In silico modeling of the molecular structure and binding of leukotriene A4 into leukotriene A4 hydrolase (2012), Chem. Biol. Drug Des., 80, 902-908.
Organisms: Homo sapiens
Protein: LTA4H (P09960)
Natural substrates and products: leukotriene A4 + H2O -> leukotriene B4
Metals and ions: Zn2+ (contains zinc)
Names used: leukotriene A4 hydrolase; LTA4H

Meng, H.; Liu, Y.; Zhai, Y.; Lai, L. Optimization of 5-hydroxytryptamines as dual function inhibitors targeting phospholipase A2 and leukotriene A4 hydrolase (2013), Eur. J. Med. Chem., 59, 160-167.
Organisms: Homo sapiens
Natural substrates and products: leukotriene A4 + H2O -> leukotriene B4
Metals and ions: Zn2+ (contains zinc)
Inhibitors (-): 2-(5-(2-(4-phenoxyphenoxy)ethoxy)-1H-indol-3-yl)ethanaminium chloride; 2-(5-(3-phenoxybenzyloxy)-1H-indol-3-yl)ethanaminium chloride; 2-(5-(4-phenylbenzyloxy)-1H-indol-3-yl)ethanaminium chloride; 3-(2-(5-(4-phenylbenzyloxy)-1H-indol-3-yl)ethylamino)propanoic acid; 5-hydroxytryptamine; bestatin; JMC08-4 (i.e. 1,2-amino-3-[5-(benzyloxy)-1H-indol-3-yl] propanoic acid); methyl 3-(2-(5-(3-phenoxybenzyloxy)-1H-indol-3-yl)ethylamino)propanoate; methyl 3-(2-(5-(4-phenylbenzyloxy)-1H-indol-3-yl)ethylamino)propanoate; not inhibited by NI101, 2-(5-(benzyloxy)-1H-indol-3-yl)ethanaminium chloride, 2-(5-(naphthalen-2-ylmethoxy)-1H-indol-3-yl)ethanaminiumchloride, 2-(5-(naphthalen-1-ylmethoxy)-1H-indol-3-yl)ethanaminium chloride, 2-(5-(3-phenoxybenzyloxy)-1H-indol-3-yl)ethanaminium chloride, 2-(5-(2-(4-(4-nitrophenoxy)phenoxy)ethoxy)-1H-indol-3-yl)ethanaminium chloride, 2-(5-(2-(4-(2-nitrophenoxy)phenoxy)ethoxy)-1H-indol-3-yl) ethanaminium chloride, 3-(2-(5-(3-phenoxybenzyloxy)-1H-indol-3-yl)ethylamino)propanoic acid, and 3-(2-(5-(2-(4-phenoxyphenoxy)ethoxy)-1H-indol-3-yl) ethylamino)propanoic acid
IC50: 0.0024 mM for methyl 3-(2-(5-(4-phenylbenzyloxy)-1H-indol-3-yl)ethylamino)propanoate (in 10 mM sodium phosphate, pH 7.4, at 37°C); 0.0038 mM for 3-(2-(5-(4-phenylbenzyloxy)-1H-indol-3-yl)ethylamino)propanoic acid (in 10 mM sodium phosphate, pH 7.4, at 37°C); 0.0042 mM for bestatin (in 10 mM sodium phosphate, pH 7.4, at 37°C); 0.0076 mM for methyl 3-(2-(5-(4-phenylbenzyloxy)-1H-indol-3-yl)ethylamino)propanoate (in 10 mM sodium phosphate, pH 7.4, at 37°C); 0.015 mM for 2-(5-(2-(4-phenoxyphenoxy)ethoxy)-1H-indol-3-yl)ethanaminium chloride (in 10 mM sodium phosphate, pH 7.4, at 37°C); 0.0158 mM for methyl 3-(2-(5-(3-phenoxybenzyloxy)-1H-indol-3-yl)ethylamino)propanoate (in 10 mM sodium phosphate, pH 7.4, at 37°C); 0.018 mM for 2-(5-(4-phenylbenzyloxy)-1H-indol-3-yl)ethanaminium chloride (in 10 mM sodium phosphate, pH 7.4, at 37°C); 0.231 mM for JMC08-4 (in 10 mM sodium phosphate, pH 7.4, at 37°C)
Subunits: x * 69000, SDS-PAGE
Molecular weight: 69000 Da (x * 69000, SDS-PAGE)
Names used: leukotriene A4 hydrolase; LTA4H

Thangapandian, S.; John, S.; Son, M.; Arulalapperumal, V.; Lee, K.W. Development of predictive quantitative structure-activity relationship model and its application in the discovery of human leukotriene A4 hydrolase inhibitors (2013), Future Med. Chem., 5, 27-40.
Organisms: Homo sapiens
Natural substrates and products: leukotriene A4 + H2O -> leukotriene B4
Function: physiological function (the enzyme plays a key role in innate immune responses)
Application: medicine (inhibition of this enzyme can be a valid method in the treatment of inflammatory response exhibited through leukotriene B4)
Names used: leukotriene A4 hydrolase; LTA4H

Paige, M.; Wang, K.; Burdick, M.; Park, S.; Cha, J.; Jeffery, E.; Sherman, N.; Shim, Y.M. Role of leukotriene A4 hydrolase aminopeptidase in the pathogenesis of emphysema (2014), J. Immunol., 192, 5059-5068.
Organisms: Mus musculus
Substrates and products: L-Ala-4-nitroanilide + H2O -> L-Ala + 4-nitroaniline (aminopeptidase activity)
Inhibitors (-): cigarette smoke exposure acidifies the airspaces and induced localization of the LTA4H protein into the nuclei of the epithelial cells. This results in accumulation of proline-glycine-proline in the airspaces by suppressing the LTA4H aminopeptidase activity
Function: malfunction (cigarette smoke exposure promotes the development of cigarette smoke-induced emphysema by suppressing the enzymatic activities of the LTA4H aminopeptidase in lung tissues)
Localisation: cytosol
Names used: leukotriene A4 hydrolase; LTA4H

Paz, P.; Vega-Hissi, E.; Andrada, M.; Estrada, M.; Garro Martinez, J. Quantitative structure activity relationship and binding investigation of N-alkyl glycine amides as inhibitors of Leukotriene A4 hydrolase (2015), Med. Chem. Res., 24, 496-504.
Organisms: Homo sapiens
Protein: LTA4H (P09960)
Natural substrates and products: leukotriene A4 + H2O -> leukotriene B4
Names used: leukotriene A4 hydrolase; LTA4H

Thangapandian, S.; John, S.; Lazar, P.; Choi, S.; Lee, K.W. Structural origins for the loss of catalytic activities of bifunctional human LTA4H revealed through molecular dynamics simulations (2012), PLoS ONE, 7, e41063.
Organisms: Homo sapiens
Natural substrates and products: leukotriene A4 + H2O -> leukotriene B4
Substrates and products: L-Arg-L-Ala-L-Arg + H2O -> ? (bi-functional enzyme that also exhibits aminopeptidase activity with a preference over arginyl tripeptides)
Metals and ions: Zn2+ (contains Zn2+)
Variants: E271Q (the mutant shows no aminopeptidase activity); K565A (the mutant shows reduced aminopeptidase activity); R563A (the mutant shows no aminopeptidase activity)
Names used: leukotriene A4 hydrolase; LTA4H

Stsiapanava, A.; Olsson, U.; Wan, M.; Kleinschmidt, T.; Rutishauser, D.; Zubarev, R.A.; Samuelsson, B.; Rinaldo-Matthis, A.; Haeggstroem, J.Z. Binding of Pro-Gly-Pro at the active site of leukotriene A4 hydrolase/aminopeptidase and development of an epoxide hydrolase selective inhibitor (2014), Proc. Natl. Acad. Sci. USA, 111, 4227-4232.
Organisms: Homo sapiens
Protein: LTA4H (P09960)
Natural substrates and products: leukotriene A4 + H2O -> leukotriene B4
Substrates and products: L-Ala-4-nitroanilide + H2O -> L-Ala + 4-nitroaniline; L-Pro-Gly-L-Pro + H2O -> ?; L-Val-4-nitroanilide + H2O -> L-Val + 4-nitroaniline
Metals and ions: Zn2+ (zinc metalloenzyme)
Inhibitors (-): 4-(4-benzylphenyl)thiazol-2-amine; SC-57461A (i.e. N-[3-(4-benzylphenoxy)propyl]-N-methyl-beta-L-alanine)
Ki: 0.0023 mM for 4-(4-benzylphenyl)thiazol-2-amine (at pH 7.8 and 37°C)
IC50: 0.0005 mM for 4-(4-benzylphenyl)thiazol-2-amine (at pH 7.8 and 37°C)
Source tissue: neutrophil
Variants: E296Q (inactive)
Crystal structure: mutant E296Q in complex with N-(4-oxo-4-pyrrolidinyl-butanoyl)-L-proline, liquid/liquid diffusion method, using 22-30% (w/v) PEG 8000, 100 mM NaAc, 100 mM imidazole buffer (pH 6.5-7.0), and 5 mM YbCl3
Cloning: expressed in Escherichia coli JM101 cells
Names used: leukotriene A4 hydrolase; leukotriene A4 hydrolase/aminopeptidase; LTA4H

Narendran, G.; Kavitha, D.; Karunaianantham, R.; Gil-Santana, L.; Almeida-Junior, J.L.; Reddy, S.D.; Kumar, M.M.; Hemalatha, H.; Jayanthi, N.N.; Ravichandran, N.; Krishnaraja, R.; Prabhakar, A.; Manoharan, T.; Nithyananthan, L.; Arjunan, G.; Natrajan, M.; Swaminathan, S.; Andrade, B.B. Role of LTA4H polymorphism in tuberculosis-associated immune reconstitution inflammatory syndrome occurrence and clinical severity in patients infected with HIV (2016), PLoS ONE, 11, e0163298 .
Organisms: Homo sapiens
Protein: LTA4H (P09960)
Function: malfunction (leukotriene A4 hydrolase (LTA4H) regulates the balance between the anti-inflammatory lipoxins and pro-inflammatory leukotriene B4, with direct implications in tuberculosis-driven inflammation. In humans, a single nucleotide polymorphism in the LTA4H promoter which regulates its transcriptional activity (rs17525495) is identified and described to impact clinical severity of tuberculosis presentation and response to corticosteroid therapy. A higher incidence of severe tuberculosis-associated immune reconstitution inflammatorysyndrome among patients with mutant LTA4H genotypes is observed compared to the wild type, despite similar incidence of tuberculosis-associated immune reconstitution inflammatory syndrome and similar immune restoration in both groups. Steroids are effective in alleviating IRIS in all the genotypes); physiological function (leukotriene A4 hydrolase (LTA4H) regulates the balance between the anti-inflammatory lipoxins and pro-inflammatory leukotriene B4, with direct implications in tuberculosis-driven inflammation. In humans, a single nucleotide polymorphism in the LTA4H promoter which regulates its transcriptional activity (rs17525495) is identified and described to impact clinical severity of tuberculosis presentation and response to corticosteroid therapy. A higher incidence of severe tuberculosis-associated immune reconstitution inflammatorysyndrome among patients with mutant LTA4H genotypes is observed compared to the wild type, despite similar incidence of tuberculosis-associated immune reconstitution inflammatory syndrome and similar immune restoration in both groups. Steroids are effective in alleviating IRIS in all the genotypes)
Names used: leukotriene A4 hydrolase; LTA4H

Rusznak, M.; Stokes Peebles, R. Eosinophils express LTA4 hydrolase and synthesize LTB4 important for asthma pathogenesis? (2019), Am. J. Respir. Cell Mol. Biol., 60, 375-376 .
Organisms: Homo sapiens
Protein: LTA4H (P09960)
Natural substrates and products: leukotriene A4 + H2O -> leukotriene B4
Inhibitors (-): JNJ 40929837
Function: eosinophils express LTA4 hydrolase and release LTB4. In addition to neutrophils, epithelial cells, and certain phagocytes, eosinophils are classified as contributors to the generation of the inflammatory mediator LTB4. Leukotriene B4 (LTB4) is a potent neutrophil chemoattractant, and this mediator might be an alternative to the Th17 axis as a potential mechanism leading to airway neutrophils. The enzyme might play a role in asthma
Source tissue: blood; eosinophil (roughly two-thirds of the eosinophil population express 5-lipoxygenase (5-LO), and of those 5-LO-expressing cells, over 99% express both LTA4 hydrolase and LTC4 synthase. Peripheral blood eosinophils cultured in vitro produce LTB4 when unstimulated, and they release significantly elevated levels of LTB4 when stimulated with aspirin-lysine, PMA, and platelet-activating factor); epithelial cell; neutrophil
Application: drug development (possible therapeutic potential of targeting LTB4/BLT signaling in asthma, but production of LTB4 may not be responsible for airway neutrophils in severe asthma)
Names used: LTA4 hydrolase

Snelgrove, R.; Kheradmand, F. Leukotriene A4 hydrolase the Janus enzyme shows its ugly side in smokers (2014), Am. J. Respir. Crit. Care Med., 190, 5-7 .
Organisms: Homo sapiens
Protein: LTA4H (P09960)
Inhibitors (-): acrolein (acrolein in cigarette smoke in part inhibits LTA4H peptidase activity)
Function: physiological function (ELR1 CXC chemokines (e.g. interleukin-8) bind to CXCR1 and CXCR2 receptors expressed on neutrophils, and attract them to sites of inflammation. Ensuing degradation of collagen by neutrophil-derived proteases generates many tripeptide proline-glycine-proline (PGP) peptides that mimic key sequences found in ELR1 CXC chemokines, and act as a potent neutrophil chemoattractant. Extracellular leukotriene (LT) A4 hydrolase (LTA4H) degrades PGP and resolves neutrophilic inflammation, whereas intracellular epoxide hydrolase function (EC 3.3.2.10) of the same enzyme converts LTA4 to LTB4. LTB4 is a proinflammatory lipid mediator capable of recruiting and activating an array of cells, including neutrophils. The intracellular activity of LTA4H within leukocytes can generate the lipid mediator LTB4 that can also promote neutrophil recruitment by binding to LTB4 receptor (BLT1).Thus, LTA4H exhibits opposing pro- and anti-inflammatory roles that govern neutrophil recruitment. Cigarette smoke disrupts leukotriene (LT) A4 hydrolase (LTA4H)-mediated resolution of pulmonary neutrophilic inflammation. In response to infection or injury, resident cells within the lung will release chemoattractants that will promote neutrophil recruitment from the vasculature and into the tissue. Epithelial cells and alveolar macrophages, for example, may release IL-8 that will bind to CXCR1/2 on the surface of the neutrophil and promote recruitment. Cigarette smoke chemically acetylates PGP, enhancing its chemotactic activity and protecting it from degradation by LTA4H. Second, biochemical and preliminary murine studies suggest that cigarette smoke can selectively abrogate the peptidase activity of LTA4H, with minimal effect on the hydrolase activity. Thus, cigarette smoke pushes LTA4H toward a uniquely proinflammatory phenotype, whereby LTB4 and PGP together induce increased pulmonary neutrophilic inflammation. Acrolein in cigarette smoke in part inhibits LTA4H peptidase activity. Acrolein, derived from cigarette smoke or physiologically during inflammation (lipid peroxidation, metabolism of threonine or spermine), can inhibit LTA4H-mediated degradation of PGP, allowing the peptide to accumulate and maintain neutrophilic inflammation. LTA4H enzyme inhibitors may fail to distinguish between the opposing activities of the enzyme, and could inadvertently lead to persistent neutrophilia)
Localisation: extracellular; intracellular
Source tissue: neutrophil
Names used: leukotriene A4 hydrolase; LT A4 hydrolase; LTA4H

Vo, T.T.L.; Jang, W.J.; Jeong, C.H. Leukotriene A4 hydrolase an emerging target of natural products for cancer chemoprevention and chemotherapy (2018), Ann. N. Y. Acad. Sci., 1431, 3-13 .
Organisms: Homo sapiens, Mus musculus, Rattus norvegicus
Protein: LTA4H (P09960) [Homo sapiens]; Lta4h (P24527) [Mus musculus]; Lta4h (P30349) [Rattus norvegicus]
Natural substrates and products: leukotriene A4 + H2O -> leukotriene B4 [Rattus norvegicus, Homo sapiens, Mus musculus]
Substrates and products: proline-glycine-proline (PGP) is a substrate for the enzyme's aminopeptidase (AP) activity [Rattus norvegicus, Homo sapiens]
Inhibitors (-): 1-([4-[(1,3-benzothiazol-2-yl)oxy]phenyl]methyl)piperidine-4-carboxylic acid (i.e. JNJ-26993135) [Homo sapiens]; 4'-O-prenyl-[6]-gingerol [Homo sapiens]; 4-(4-benzylphenyl)-1,3-thiazol-2-amine (i.e. ARM1) [Homo sapiens]; 4-[(2R)-2-[[4-(4-chlorophenoxy)phenoxy]methyl]pyrrolidin-1-yl]butanoic acid (i.e. DG051) [Homo sapiens]; bestatin (isolated from Streptomyces olivoreticuli, a general AP inhibitor, inhibits LTB4 biosynthesis. Treatment with bestatin inhibits cell proliferation of lung carcinoma A549 cells by significantly reducing LTA4H activity) [Homo sapiens]; bestatin (isolated from Streptomyces olivoreticuli, a general AP inhibitor, inhibits LTB4 biosynthesis. Following a short-term intraperitoneal treatment with 10 mg/kg bestatin, LTB4 biosynthesis in the esophagoduodenal junction is significantly suppressed in rats treated with EGDA compared to that in the untreated group, in an esophagogastroduodenal anastomosis (EGDA) surgical model. Bestatin inhibits LTA4H/LTB4 activation and reduces tumorigenesis in EGDA rats) [Rattus norvegicus]; diacetyl-[6]-gingerol [Homo sapiens]; JNJ-26993135 (shows selective inhibition of LTB4 biosynthesis in a murine model, suggesting a potent compound targeting LTA4H) [Mus musculus]; methyl shogoal (a [6]-gingerol derivative) [Homo sapiens]; tosedostat, or CHR-2797 shows inhibition of the aminopeptidase activity. [6]-Gingerol and derivatives show chemopreventive effects and selective cytotoxicity toward HCT-116 cells but not toward healthy cells [Homo sapiens]; treatment with bestatin does not inhibit cell proliferation of NIH/3T3 normal mouse embryo fibroblast cells [Mus musculus]; N-[3-(4-benzylphenoxy)propyl]-N-methyl-beta-alanine (i.e. SC-57461A) [Homo sapiens]; resveratrol (binds directly to LTA4H and inhibits its activity. The antiproliferative effect of resveratrol is decreased in LTA4H mRNA knockdown cells, LTA4H is a direct target of resveratrol) [Homo sapiens]; SA6541 (inhibits LTA4H activation) [Homo sapiens]; sulindac sulfide (reduces LTA4H activity in HT29 CRC cells, thus lowering LTB4 levels and decreasing HT29 cell viability) [Homo sapiens]; [10]-gingerol [Homo sapiens]; [6]-gingerol [Homo sapiens]
IC50: 0.000011 mM for 1-([4-[(1,3-benzothiazol-2-yl)oxy]phenyl]methyl)piperidine-4-carboxylic acid (pH and temperature not specified in the publication) [Homo sapiens]; 0.000025 mM for N-[3-(4-benzylphenoxy)propyl]-N-methyl-beta-alanine (pH and temperature not specified in the publication) [Homo sapiens]; 0.000047 mM for 4-[(2R)-2-[[4-(4-chlorophenoxy)phenoxy]methyl]pyrrolidin-1-yl]butanoic acid (pH and temperature not specified in the publication) [Homo sapiens]; 0.0005 mM for 4-(4-benzylphenyl)-1,3-thiazol-2-amine (pH and temperature not specified in the publication) [Homo sapiens]
Function: malfunction (silencing of LTA4H translation by shRNA in HCT116 human colorectal carcinoma cells suppresses cell growth, stimulation of the aminopeptidase (AP) activity of LTA4H enhanced colony formation in HCT116 cells, indicating that LTA4H activity is associated with the malignant potential of CRC cells) [Homo sapiens]; metabolism (the enzyme is involved in the LTA4H/LTB4 biosynthesis pathway, overview. 5-Lipoxygenase catalyzes the conversion of to (5S)-hydroperoxy-6-trans-8,11,14-cis-eicosatetraenoic (5-HpETE) to LTA4 in the presence of 5-lipoxygenase-activating protein (FLAP). LTA4 is unstable and hydrolyzes to LTB4 by LTA4H. LTB4 then activates the G protein-coupled receptors BLT1 and BLT2. Biosynthesis of LTB4 typically occurs in a cell that expresses both 5-LOX and LTA4H. LTA4H is expressed in cells and tissues without 5-LOX activity, indicating that they cannot produce the substrate for LTA4H, such as in erythrocytes and endothelial cells. LTB4 biosynthesis pathway and cancer development, overview) [Homo sapiens]; physiological function (enzyme leukotriene A4 hydrolase (LTA4H) is characterized as a bifunctional enzyme with epoxide hydrolase (EH) and aminopeptidase (AP) activities. LTA4H plays a critical role in modulating inflammation by producing LTB4 via its EH activity. LTA4H also has putative roles in cancer development) [Rattus norvegicus]; physiological function (enzyme leukotriene A4 hydrolase (LTA4H) is characterized as a bifunctional enzyme with epoxide hydrolase (EH) and aminopeptidase (AP) activities. LTA4H plays a critical role in modulating inflammation by producing LTB4 via its EH activity. LTA4H also has putative roles in cancer development. An increased level of leukotriene B4 (LTB4), which is biosynthesized by leukotriene A4 hydrolase (LTA4H), is implicated in several types of cancer, including colon and prostate cancer. LTB4 is formed from an unstable intermediate, leukotriene A4 (LTA4). The aminopeptidase activity substrate proline-glycine-proline (PGP) generated from collagen acts as a proinflammatory factor by neutrophilic chemotaxis. Enzyme LTA4H precisely controls EH activity toward LTB4 and AP activity toward PGP) [Homo sapiens]; physiological function (enzyme leukotriene A4 hydrolase (LTA4H) is characterized as a bifunctional enzyme with epoxide hydrolase (EH) and aminopeptidase (AP) activities. LTA4H plays a critical role in modulating inflammation by producing LTB4 via its epoxide hydrolase activity. LTA4H also has putative roles in cancer development. Enzyme LTA4H precisely controls EH activity toward LTB4 and AP activity toward PGP) [Mus musculus]